Possible Homo sapiens genes, matched automatically to the figure's text: TP53, BAX, POLK, CTNNB1, GLI3, SMO, DDB2, BMP2, GSK3B, BAK1, DVL3

Caption: Regulatory networks of the miRNA-targeted gene members in the basal cell carcinoma (ko05217) pathway. Red solid circles represent upregulated miRNAs, while green solid circles indicate upregulated miRNAs. Larger size shows higher fold changes of miRNA expression between BCCs and controls. Blue stars indicate target genes.
Paper: Genome-Wide Expression Difference of MicroRNAs in Basal Cell Carcinoma. Hai-Peng Wei, et al. J Immunol Res. 2021;2021:7223500. PMC8357504, F3
Pathway figure: Genome-Wide Expression Difference of MicroRNAs in Basal Cell Carcinoma
